Organism: Homo sapiens
EC: 1.3.8.1
Copies in the complex: 4

## Reactions catalysed
Hexanoyl-CoA + electron-transfer flavoprotein => (2E)-Hexenoyl-CoA + Reduced electron-transfer flavoprotein
Butyryl-CoA + electron-transfer flavoprotein <=> Crotonoyl-CoA + Reduced electron-transfer flavoprotein

Enzyme or complex: Short-chain specific acyl-CoA dehydrogenase, mitochondrial (ACADS, UniProt P16219)